Caption: Proposed biosynthetic pathway for LNM (1) featuring (i) the LnmQPIJ hybrid NRPS-AT–less type I PKS with the discrete LnmG AT loading the malonyl CoA extender units to all six PKS modules, (ii) the LnmKLMF enzymes catalyzing the β-alkyl branch at C3, and (iii) LNM E1 (2) as a key intermediate for 1 biosynthesis, setting the stage to investigate the mechanism of sulfur incorporation and the tailoring steps that convert 2 to 1, requiring minimally hydroxylations at C-8 and C-4′, oxidation at S-1′, S-insertion at 2′, and 1,3-dioxo-1,2-dithiolane ring formation. Color coding indicates the moieties installed by NRPS (blue), PKS (red), β-alkyl branch (green), and other tailoring enzymes (black). SAM, S-adenosylmethionine. The green oval denotes an AT docking domain. Domain abbreviations are: A, adenylation; AT, acyltransferase; Cy, cyclization; DH, dehydratase; KR, ketoreductase; KS, ketosynthase; MT, methyltransferase, Ox, oxidation; PCP, peptidyl carrier protein; TE, thioesterase; ?, domain of unknown function.
Paper: Leinamycin E1 acting as an anticancer prodrug activated by reactive oxygen species. Sheng-Xiong Huang, et al. Proc Natl Acad Sci U S A. 2015 Jul 7;112(27):8278-8283. PMC4500275, F2
Pathway figure: Leinamycin E1 acting as an anticancer prodrug activated by reactive oxygen species
